Relations of Homo sapiens CXADRP3 in Comparative Toxicogenomics Database, through Pathway Commons

CXADRP3 is affected by benzo[a]pyrene [PMID 27901495]; rotenone [PMID 29955902].